ZNF426: pathway-derived functional interactions
Reactome functional interaction network. Organism: Homo sapiens.

- ZNF426 is acted on by [expression control] ZNF274.